MNXR130789: bile acid-CoA:amino acid N-acyltransferase

Reaction: deoxycholoyl-CoA (MNXM1104465) + aminomethanesulfonate (MNXM41856) = Deoxycholoyl-aminomethanesulfonate (MNXM167622) + CoA (MNXM727276)
Not balanced or not checked.
Compounds:
- deoxycholoyl-CoA (MNXM1104465; chebi:58810), C45H70N7O19P3S, charge -4, SMILES C[C@H](CCC(=O)SCCNC(=O)CCNC(=O)[C@H](O)C(C)(C)COP(=O)([O-])OP(=O)([O-])OC[C@H]1O[C@@H](N2C=NC3=C2N=CN=C3N)[C@H](O)[C@@H]1OP(=O)([O-])[O-])[C@H]1CC[C@H]2[C@@H]3CC[C@@H]4C[C@H](O)CC[C@]4(C)[C@H]3C[C@H](O)[C@]12C
- aminomethanesulfonate (MNXM41856; metacycM:CPD-10559), CH4NO3S, charge -1, SMILES [H]N([H])C([H])([H])S(=O)(=O)[O-]
- Deoxycholoyl-aminomethanesulfonate (MNXM167622; sabiorkM:26977)
- CoA (MNXM727276; chebi:57287), C21H32N7O16P3S, charge -4, SMILES CC(C)(COP(=O)([O-])OP(=O)([O-])OC[C@H]1O[C@@H](N2C=NC3=C2N=CN=C3N)[C@H](O)[C@@H]1OP(=O)([O-])[O-])[C@@H](O)C(=O)NCCC(=O)NCCS
EC numbers: 2.3.1.65 (bile acid-CoA:amino acid N-acyltransferase)

The same reaction in each source database:
- SABIO-RK 11779: Deoxycholoyl-CoA + Aminomethanesulfonate = Coenzyme A + Deoxycholoyl-aminomethanesulfonate
